Transferred to 5.4.2.11 and 5.4.2.12
EC 5.4.2.1
Class: Isomerases > Intramolecular transferases > Phosphotransferases (phosphomutases)

[Comment]
* Transferred entry: phosphoglycerate mutase. Now recognized as two separate enzymes EC 5.4.2.11, phosphoglycerate mutase (2,3-diphosphoglycerate-dependent) and EC 5.4.2.12, phosphoglycerate mutase (2,3-diphosphoglycerate-independent)

[History]
* EC 5.4.2.1 created 1961 (EC 2.7.5.3 created 1961, incorporated 1984), deleted 2013
